Lipopolysaccharides
Penaeus vannamei, Comparative Toxicogenomics Database, MeSH D008070

Lipopolysaccharides results in increased expression of:
- SOD2 (PMID 19683058)
